# TAS2R38
Organism: Homo sapiens
Protein name: Taste receptor type 2 member 38

Ligands in cell-cell communication lists:
1. (-)-alpha-Narcotine: listed by MetaLinksDB; metabolite binding; score 900
2. (±)-alpha-Narcotine: listed by MetaLinksDB; metabolite binding; score 900
3. 2-Ethylpyrazine: listed by MetaLinksDB; metabolite binding; score 914
4. AGT (Angiotensinogen): listed by NicheNet v1; predicted
5. APLN (Apelin): listed by NicheNet v1; predicted
6. Amygdalin: listed by MetaLinksDB; metabolite binding; score 911
7. Arbutin: listed by MetaLinksDB; metabolite binding; score 900
8. C5 (Complement C5): listed by NicheNet v1; predicted
9. CCL19 (C-C motif chemokine 19): listed by NicheNet v1; predicted
10. CCL20 (C-C motif chemokine 20): listed by NicheNet v1; predicted
11. CCL21 (C-C motif chemokine 21): listed by NicheNet v1; predicted
12. CCL25 (C-C motif chemokine 25): listed by NicheNet v1; predicted
13. CCL27 (C-C motif chemokine 27): listed by NicheNet v1; predicted
14. CCL28 (C-C motif chemokine 28): listed by NicheNet v1; predicted
15. CCL5 (C-C motif chemokine 5): listed by NicheNet v1; predicted
16. CORT (Cortistatin): listed by NicheNet v1; predicted
17. CXCL10 (C-X-C motif chemokine 10): listed by NicheNet v1; predicted
18. CXCL11 (C-X-C motif chemokine 11): listed by NicheNet v1; predicted
19. CXCL12 (Stromal cell-derived factor 1): listed by NicheNet v1; predicted
20. CXCL13 (C-X-C motif chemokine 13): listed by NicheNet v1; predicted
21. CXCL16 (C-X-C motif chemokine 16): listed by NicheNet v1; predicted
22. CXCL2 (C-X-C motif chemokine 2): listed by NicheNet v1; predicted
23. CXCL3 (C-X-C motif chemokine 3): listed by NicheNet v1; predicted
24. CXCL5 (C-X-C motif chemokine 5): listed by NicheNet v1; predicted
25. CXCL6 (C-X-C motif chemokine 6): listed by NicheNet v1; predicted
26. CXCL9 (C-X-C motif chemokine 9): listed by NicheNet v1; predicted
27. Coumarin: listed by MetaLinksDB; metabolite binding; score 900
28. GAL (Galanin peptides): listed by NicheNet v1; predicted
29. INSL5 (Insulin-like peptide INSL5): listed by NicheNet v1; predicted
30. Isohumulone A: listed by MetaLinksDB; metabolite binding; score 900
31. NPY (Pro-neuropeptide Y): listed by NicheNet v1; predicted
32. PDYN (Proenkephalin-B): listed by NicheNet v1; predicted
33. PENK (Proenkephalin-A): listed by NicheNet v1; predicted
34. PF4 (Platelet factor 4): listed by NicheNet v1; predicted
35. PMCH (Pro-MCH): listed by NicheNet v1; predicted
36. PNOC (Prepronociceptin): listed by NicheNet v1; predicted
37. POMC (Pro-opiomelanocortin): listed by NicheNet v1; predicted
38. PPBP (Platelet basic protein): listed by NicheNet v1; predicted
39. PPY (Pancreatic polypeptide prohormone): listed by NicheNet v1; predicted
40. PYY (Peptide YY): listed by NicheNet v1; predicted
41. Quassin: listed by MetaLinksDB; metabolite binding; score 900
42. RLN3 (Relaxin-3): listed by NicheNet v1; predicted
43. SAA1 (Serum amyloid A-1 protein): listed by NicheNet v1; predicted
44. SST (Somatostatin): listed by NicheNet v1; predicted